Signaling pathways induced following CB2 engagement with cannabinoid ligands
Unraveling the Complexities of Cannabinoid Receptor 2 (CB2) Immune Regulation in Health and Disease. Sreemanti Basu, et al. Immunol Res. ;51(1):26-38. PMC4624216, F1

Signaling pathways induced following CB2 engagement with cannabinoid ligands. Black and red arrows indicate CB2-mediated signaling events, while grey arrows represent other receptor-mediated pathways. CB2 ligation by cannabinoid ligands regulates adenylate cyclase activation (A), which controls PKA activation (B). PKA crosstalks with the TCR signaling pathway attenuating cytokine production (B). CB2 ligation also directly activates MAPK resulting both the positive and negative regulation of cellular functions (C, D). CB2 signaling can also block MPAK signaling induced by other external stimuli (E).
